An enzyme

Reaction
  taxa-4(20),11-dien-5alpha-yl acetate + [reduced NADPH---hemoprotein reductase] + O2 = 5,20-epoxytaxa-11-en-4alpha-yl acetate + [oxidized NADPH---hemoprotein reductase] + H2O

Reactions in KEGG
  Taxa-4(20),11(12)-dien-5alpha-yl acetate + [Reduced NADPH---hemoprotein reductase] + Oxygen <=> 5,20-Epoxytaxa-11-en-4alpha-yl acetate + [Oxidized NADPH---hemoprotein reductase] + H2O (R13493)

Substrates
  taxa-4(20),11-dien-5alpha-yl acetate; [reduced NADPH---hemoprotein reductase]; O2

Products
  5,20-epoxytaxa-11-en-4alpha-yl acetate; [oxidized NADPH---hemoprotein reductase]; H2O

Pathways
  Diterpenoid biosynthesis (map00904)
  Metabolic pathways (map01100)
  Biosynthesis of secondary metabolites (map01110)

Name of this enzyme: taxane oxetanase 1
EC 1.14.14.191
Class: Oxidoreductases > Acting on paired donors, with incorporation or reduction of molecular oxygen > With reduced flavin or flavoprotein as one donor, and incorporation of one atom of oxygen into the other donor
Systematic name: taxa-4(20),11-dien-5alpha-yl acetate,[reduced NADPH---hemoprotein reductase]:oxygen oxidoreductase (oxetane ring forming)
Also called: TOT1; Chr9_74725878; CYP725A37

Comment
  A cytochrome-P-450 (heme thiolate) enzyme. Demonstrated in the plant Taxus mairei (Maire's yew). It is involved in the biosynthesis of taxol (paclitaxel). The reaction involves epoxidation of the 4(20)-double bond followed by rearangement giving the oxetane ring. The reaction was demonstrated using taxa-4(20),11-diene-2alpha,5alpha,7beta,9alpha,10beta,13alpha-hexayl hexaacetate.

History
  EC 1.14.14.191 created 2025

References
  Jiang B et al. Characterization and heterologous reconstitution of Taxus biosynthetic enzymes leading to baccatin III. Science 383:622-629 (2024) PMID:38271490
